Compound: Flufenamic acid
KEGG compound C13038
Also called: FFA

## Properties
  Formula: C14H10F3NO2
  Exact mass: 281.0664
  Mol weight: 281.23

## Comment
  Same as: D01581

## Cross-references
  CAS: 530-78-9
  PubChem: 583427
  ChEBI: 42638
  PDB-CCD: FLF[PDBj]
  NIKKAJI: J2.064H
